Pathway figure: Broad overview of the genetic architecture of inflammatory bowel disease giving examples of confirmed and candidate genes implicated in each pathway
Paper: Genes in inflammatory bowel disease: lessons from complex diseases. Paul Henderson, et al. Clin Med (Lond). 2011 Feb;11(1):8-10. PMC5873813, F2
Text mining of the figure suggests these Homo sapiens genes: XBP1, CAPN10, ORMDL3, ERAP2, NOD2, ATG16L1, IRGM, TLR4, LRRK2, MTMR3, IL23R, MST1, CCR6, STAT3, TNFRSF6B, IL27, JAK2, ICOSLG, TYK2, SMAD3, TAGAP, FUT2

Caption: Broad overview of the genetic architecture of inflammatory bowel disease giving examples of confirmed and candidate genes implicated in each pathway. T® = regulatory T cell.
